One subsystem of Ankrah2018 - The cost of metabolic interactions in symbioses between insects and bacteria with reduced genomes sharpshooter symbiosis (BioModels MODEL1806250004), a genome-scale metabolic model of Graphocephala coccinea: 162 reactions.

reaction | equation | compartment | EC | gene rule | PMID
ATP synthase (four protons for one ATP) | ADP [sulcia] + Phosphate [sulcia] + 4 H+ [graphocephala] <-> 3 H+ [sulcia] + H2O [sulcia] + ATP [sulcia] | several | - | - | -
cytochrome c oxidase cbb3 (complex IV) | 8 H+ [sulcia] + 4 Ferrocytochrome c [sulcia] + O2 [sulcia] -> 2 H2O [sulcia] + 4 H+ [graphocephala] + 4 Ferricytochrome c [sulcia] | several | - | - | -
oxygen transport via diffusion | O2 [graphocephala] <-> O2 [sulcia] | several | - | - | -
ammonia transport via diffusion | Ammonium [graphocephala] <-> Ammonium [sulcia] | several | - | - | -
H2O transport via diffusion | H2O [sulcia] <-> H2O [graphocephala] | several | - | - | -
CO2 transport via diffusion | CO2 [sulcia] <-> CO2 [graphocephala] | several | - | - | -
iron (II) transport via diffusion | Fe2+ [sulcia] <-> Fe2+ [graphocephala] | several | - | - | -
iron (II) transport via diffusion | Fe2+ [extracellular] <-> Fe2+ [graphocephala] | several | - | - | -
phosphate transport via diffusion | Phosphate [sulcia] -> Phosphate [graphocephala] | several | - | - | -
Import L-Alanine | L-Alanine [graphocephala] -> L-Alanine [sulcia] | several | - | - | -
Import L-Asparagine | L-Asparagine [graphocephala] -> L-Asparagine [sulcia] | several | - | - | -
Import L-Cysteine | L-Cysteine [graphocephala] -> L-Cysteine [sulcia] | several | - | - | -
Import L-Glutamate | L-Glutamate [graphocephala] -> L-Glutamate [sulcia] | several | - | - | -
Import L-Glutamine | L-Glutamine [graphocephala] -> L-Glutamine [sulcia] | several | - | - | -
Import Glycine | Glycine [graphocephala] -> Glycine [sulcia] | several | - | - | -
Import L-Proline | L-Proline [graphocephala] -> L-Proline [sulcia] | several | - | - | -
Import L-Serine | L-Serine [graphocephala] -> L-Serine [sulcia] | several | - | - | -
Import L-Tyrosine | L-Tyrosine [graphocephala] -> L-Tyrosine [sulcia] | several | - | - | -
Import Histidine | L-Histidine [graphocephala] -> L-Histidine [sulcia] | several | - | - | -
Import Methionine | L-Methionine [graphocephala] -> L-Methionine [sulcia] | several | - | - | -
Import S-Adenosyl-L-methionine | S-Adenosyl-L-methionine [graphocephala] -> S-Adenosyl-L-methionine [sulcia] | several | - | - | -
Import 2-Oxobutanoate | 2-Oxobutanoate [graphocephala] -> 2-Oxobutanoate [sulcia] | several | - | - | -
Import dATP | dATP [graphocephala] -> dATP [sulcia] | several | - | - | -
Import dCTP | dCTP [graphocephala] -> dCTP [sulcia] | several | - | - | -
Import dGTP | dGTP [graphocephala] -> dGTP [sulcia] | several | - | - | -
Import dTTP | dTTP [graphocephala] -> dTTP [sulcia] | several | - | - | -
Import CTP | CTP [graphocephala] -> CTP [sulcia] | several | - | - | -
Import GTP | GTP [graphocephala] -> GTP [sulcia] | several | - | - | -
Import UTP | UTP [graphocephala] -> UTP [sulcia] | several | - | - | -
Import ADP | ADP [graphocephala] -> ADP [sulcia] | several | - | - | -
Import Fructose 6-phosphate | D-Fructose 6-phosphate [graphocephala] -> D-Fructose 6-phosphate [sulcia] | several | - | - | -
Import Oxaloacetate | Oxaloacetate [graphocephala] -> Oxaloacetate [sulcia] | several | - | - | -
Import Phosphoenolpyruvate | Phosphoenolpyruvate [graphocephala] -> Phosphoenolpyruvate [sulcia] | several | - | - | -
Import L-Malate | L-Malate [graphocephala] -> L-Malate [sulcia] | several | - | - | -
Import Bicarbonate | Bicarbonate [graphocephala] -> Bicarbonate [sulcia] | several | - | - | -
Import Octanoyl-ACP | Octanoyl-ACP (n-C8:0ACP) [graphocephala] -> Octanoyl-ACP (n-C8:0ACP) [sulcia] | several | - | - | -
Import Flavin adenine dinucleotide reduced | FADH2 [graphocephala] -> FADH2 [sulcia] | several | - | - | -
Import Nicotinamide adenine dinucleotide | NAD+ [graphocephala] -> NAD+ [sulcia] | several | - | - | -
Import Nicotinamide adenine dinucleotide phosphate | NADP+ [graphocephala] -> NADP+ [sulcia] | several | - | - | -
Import Coenzyme A | CoA [graphocephala] -> CoA [sulcia] | several | - | - | -
Import Thiamine diphosphate | Thiamine diphosphate [graphocephala] -> Thiamine diphosphate [sulcia] | several | - | - | -
Export L-Arginine | L-Arginine [sulcia] -> L-Arginine [graphocephala] | several | - | - | -
Export L-Arginine | L-Arginine [graphocephala] -> L-Arginine [extracellular] | several | - | - | -
Export L-Isoleucine | L-Isoleucine [sulcia] -> L-Isoleucine [graphocephala] | several | - | - | -
Export L-Isoleucine | L-Isoleucine [graphocephala] -> L-Isoleucine [extracellular] | several | - | - | -
Export L-Leucine | L-Leucine [sulcia] -> L-Leucine [graphocephala] | several | - | - | -
Export L-Leucine | L-Leucine [graphocephala] -> L-Leucine [extracellular] | several | - | - | -
Export L-Lysine | L-Lysine [sulcia] -> L-Lysine [graphocephala] | several | - | - | -
Export L-Lysine | L-Lysine [graphocephala] -> L-Lysine [extracellular] | several | - | - | -
Export L-Phenylalanine | L-Phenylalanine [sulcia] -> L-Phenylalanine [graphocephala] | several | - | - | -
Export L-Phenylalanine | L-Phenylalanine [graphocephala] -> L-Phenylalanine [extracellular] | several | - | - | -
Export L-Threonine | L-Threonine [sulcia] -> L-Threonine [graphocephala] | several | - | - | -
Export L-Threonine | L-Threonine [graphocephala] -> L-Threonine [extracellular] | several | - | - | -
Export L-Tryptophan | L-Tryptophan [sulcia] -> L-Tryptophan [graphocephala] | several | - | - | -
Export L-Tryptophan | L-Tryptophan [graphocephala] -> L-Tryptophan [extracellular] | several | - | - | -
Export L-Valine | L-Valine [sulcia] -> L-Valine [graphocephala] | several | - | - | -
Export L-Valine | L-Valine [graphocephala] -> L-Valine [extracellular] | several | - | - | -
Export Succinate | Succinate [sulcia] -> Succinate [graphocephala] | several | - | - | -
Export D-Xylulose 5-phosphate | D-Xylulose 5-phosphate [sulcia] -> D-Xylulose 5-phosphate [graphocephala] | several | - | - | -
Export Fumarate | Fumarate [sulcia] -> Fumarate [graphocephala] | several | - | - | -
Export 3-Phospho-D-glyceroyl phosphate | 3-Phospho-D-glyceroyl phosphate [sulcia] -> 3-Phospho-D-glyceroyl phosphate [graphocephala] | several | - | - | -
Export Dihydroxyacetone phosphate | Dihydroxyacetone phosphate [sulcia] -> Dihydroxyacetone phosphate [graphocephala] | several | - | - | -
Export Acetate | Acetate [sulcia] -> Acetate [graphocephala] | several | - | - | -
Export Acetate | Acetate [graphocephala] -> Acetate [extracellular] | several | - | - | -
Export FAD | FAD [sulcia] -> FAD [graphocephala] | several | - | - | -
Export AMP | AMP [sulcia] -> AMP [graphocephala] | several | - | - | -
Export 5'-Deoxyadenosine | 5-Deoxyadenosine [sulcia] -> 5-Deoxyadenosine [graphocephala] | several | - | - | -
Export  5'-Deoxyadenosine | 5-Deoxyadenosine [graphocephala] -> 5-Deoxyadenosine [extracellular] | several | - | - | -
Export PPI | Diphosphate [sulcia] -> Diphosphate [graphocephala] | several | - | - | -
Export 3-Methyl-2-oxobutanoate | 3-Methyl-2-oxobutanoate [sulcia] -> 3-Methyl-2-oxobutanoate [graphocephala] | several | - | - | -
Export L-Homoserine | L-Homoserine [sulcia] -> L-Homoserine [graphocephala] | several | - | - | -
Export LL-2,6-Diaminoheptanedioate | LL-2,6-Diaminoheptanedioate [sulcia] -> LL-2,6-Diaminoheptanedioate [graphocephala] | several | - | - | -
ATP synthase (four protons for one ATP) (periplasm) | 4 H+ [graphocephala] + Phosphate [baumannia] + ADP [baumannia] <-> H2O [baumannia] + ATP [baumannia] + 3 H+ [baumannia] | several | - | - | -
cytochrome oxidase bo3 (ubiquinol-8: 4 protons) (periplasm) | 4 H+ [baumannia] + Ubiquinol-8 [baumannia] + 0.5 O2 [baumannia] -> 4 H+ [graphocephala] + H2O [baumannia] + Ubiquinone-8 [baumannia] | several | - | - | -
NADH dehydrogenase (ubiquinone-8 & 3 protons) (periplasm) | 4 H+ [baumannia] + NADH [baumannia] + Ubiquinone-8 [baumannia] -> 3 H+ [graphocephala] + NAD+ [baumannia] + Ubiquinol-8 [baumannia] | several | - | - | -
ATP synthase Complex V | Phosphate [graphocephala] + ADP [graphocephala] + 4 H+ [extracellular] <-> 3 H+ [graphocephala] + H2O [graphocephala] + ATP [graphocephala] | several | - | - | -
CO2 transport via diffusion | CO2 [graphocephala] <-> CO2 [extracellular] | several | - | - | -
phosphate transport via diffusion | Phosphate [extracellular] <-> Phosphate [graphocephala] | several | - | - | -
H2O transport via diffusion | H2O [extracellular] <-> H2O [graphocephala] | several | - | - | -
oxygen transport via diffusion | O2 [extracellular] <-> O2 [graphocephala] | several | - | - | -
Import ammonia | Ammonium [extracellular] -> Ammonium [graphocephala] | several | - | - | -
Import Sulfate | Sulfate [extracellular] -> Sulfate [graphocephala] | several | - | - | -
sulfate transport via ABC system (periplasm) | H2O [baumannia] + ATP [baumannia] + Sulfate [graphocephala] -> Sulfate [baumannia] + Phosphate [baumannia] + ADP [baumannia] + H+ [baumannia] | several | - | - | -
Import L-Cystathionine | L-Cystathionine [extracellular] -> L-Cystathionine [graphocephala] | several | - | - | -
Import Glucose | D-Glucose [extracellular] -> D-Glucose [graphocephala] | several | - | - | -
Import D-Fructose | D-Fructose [extracellular] -> D-Fructose [graphocephala] | several | - | - | -
Fructose transport via PEP:Pyr PTS (f6p generating) (periplasm) | Phosphoenolpyruvate [baumannia] + D-Fructose [graphocephala] -> Pyruvate [baumannia] + D-Fructose 6-phosphate [baumannia] | several | - | - | -
Export 5'-deoxyribose | 5-deoxyribose [graphocephala] -> 5-deoxyribose [extracellular] | several | - | - | -
Export Formate | Formate [graphocephala] -> Formate [extracellular] | several | - | - | -
Export Glycolaldehyde | Glycolaldehyde [graphocephala] -> Glycolaldehyde [extracellular] | several | - | - | -
Export S-Adenosyl-4-methylthio-2-oxobutanoate | S-Adenosyl-4-methylthio-2-oxobutanoate [graphocephala] -> S-Adenosyl-4-methylthio-2-oxobutanoate [extracellular] | several | - | - | -
Export Methanol | Methanol [graphocephala] -> Methanol [extracellular] | several | - | - | -
Export Inorganic triphosphate | Inorganic triphosphate [graphocephala] -> Inorganic triphosphate [extracellular] | several | - | - | -
Export L-Alanine | L-Alanine [graphocephala] -> L-Alanine [extracellular] | several | - | - | -
Export L-Asparagine | L-Asparagine [graphocephala] -> L-Asparagine [extracellular] | several | - | - | -
Export L-Aspartate | L-Aspartate [graphocephala] -> L-Aspartate [extracellular] | several | - | - | -
Export L-Cysteine | L-Cysteine [graphocephala] -> L-Cysteine [extracellular] | several | - | - | -
Export L-Glutamate | L-Glutamate [graphocephala] -> L-Glutamate [extracellular] | several | - | - | -
Export L-Glutamine | L-Glutamine [graphocephala] -> L-Glutamine [extracellular] | several | - | - | -
Export L-Glycine | Glycine [graphocephala] -> Glycine [extracellular] | several | - | - | -
Export L-Histidine | L-Histidine [graphocephala] -> L-Histidine [extracellular] | several | - | - | -
Export L-Methioniine | L-Methionine [graphocephala] -> L-Methionine [extracellular] | several | - | - | -
Export L-Proline | L-Proline [graphocephala] -> L-Proline [extracellular] | several | - | - | -
Export L-Serine | L-Serine [graphocephala] -> L-Serine [extracellular] | several | - | - | -
Export L-Tyrosine | L-Tyrosine [graphocephala] -> L-Tyrosine [extracellular] | several | - | - | -
cytochrome c oxidase Complex IV | 8 H+ [graphocephala] + O2 [graphocephala] + 4 Ferrocytochrome c [graphocephala] -> 2 H2O [graphocephala] + 4 H+ [extracellular] + 4 Ferricytochrome c [graphocephala] | several | - | - | -
ubiquinol-cytochrome c oxidoreductase Complex III | 2 H+ [graphocephala] + Ubiquinol-9 [graphocephala] + 2 Ferricytochrome c [graphocephala] -> Ubiquinone-9 [graphocephala] + 4 H+ [extracellular] + 2 Ferrocytochrome c [graphocephala] | several | - | - | -
Boundary reactions, graphocephala, both ways: H2O; O2; Diphosphate; Fe2+; Bicarbonate.
Boundary reactions, baumannia, both ways: CO2; H+; Phosphate; Ammonium.
Boundary reactions, graphocephala, leaves the system: L-Arginine; L-Isoleucine; L-Leucine; L-Lysine; L-Phenylalanine; L-Threonine; L-Tryptophan; L-Valine; L-Alanine; L-Asparagine; L-Glutamine; L-Glutamate; L-Proline; L-Serine; L-Tyrosine; L-Homoserine; 3-Phosphohydroxypyruvate; Oxaloacetate; LL-2,6-Diaminoheptanedioate; beta-Alanine; Protoheme; 3-Methyl-2-oxobutanoate; 5-Amino-4-oxopentanoate.
Boundary reactions, baumannia, leaves the system: L-Histidine; L-Methionine; O-Phospho-L-serine; Thiamine diphosphate; Riboflavin; Nicotinate D-ribonucleotide; (R)-Pantothenate; Pyridoxal 5-phosphate; Biotin; 10-Formyltetrahydrofolate; Uroporphyrinogen III; L-Malate; 2-Oxoglutarate; S-Adenosyl-4-methylthio-2-oxobutanoate; Formate; Glycolaldehyde; Methanol; 5-deoxyribose; Adenine; Acetate; Oxidized glutathione; Hydrogen peroxide; S-Adenosyl-L-homocysteine.

Subsystem: Transport reactions